# S-methylmethionine transporter
KEGG ortholog K16235
Symbol: mmuP

Functional classification
* KEGG Orthology (KO) > Brite Hierarchies > Protein families: signaling and cellular processes > Transporters
* Transporters > Other transporters > Electrochemical potential-driven transporters

Genes in model organisms
* Escherichia coli K-12 MG1655: mmuP
* Bacillus subtilis subsp. subtilis 168: ybgF

Cross-references
* COG: COG0833
* TC: 2.A.3.1.10

References
* Thanbichler M et al. S-methylmethionine metabolism in Escherichia coli. J Bacteriol 181:662-5 (1999) PMID:9882684
